Deoxymethylsphingoid bases

SwissLipids class SLM:000501450.
Parent class: Sphingoid bases and derivatives
ChEBI: CHEBI:132044
Lipid structures in the class: 2